Candidate Homo sapiens genes, from OCR of the figure and alias matching: CYP26A1, CYP26B1, RXRA, RARA, RARB, RXRB, CYP26C1

Caption: RA synthesis pathway. Conversion of vitamin A (retinol) to retinoic acid (RA) requires two sequential oxidation steps. First, retinol is oxidized to retinaldehyde by either alcohol dehydrogenase (ADH) or short-chain dehydrogenase/reductase (SDR). Second, retinaldehyde is oxidized to RA by retinaldehyde dehydrogenase (RALDH). Once synthesized, RA can regulate transcription by serving as a ligand for nuclear RA receptors (RAR), or RA can be further oxidized by P450 enzymes (CYP26) as part of a degradative pathway.
Paper: Retinoic Acid Regulation of the Somitogenesis Clock. Gregg Duester. Birth Defects Res C Embryo Today. ;81(2):84-92. PMC2235195, Figure 1
Pathway figure: RA synthesis pathway
